histone acetyltransferase (HAT1 family) (EC 2.3.1.48): catalytic mechanism

Hat1, isolated from Saccharomyces cerevisiae, is a type B histone acetyltransferase. It catalyses the sequential acetylation of Lys12 and then Lys5 of newly synthesised histone H4 using acetyl-CoA as the source of the acetyl group. Hat1 associates with the accessory protein Hat2 before binding and acetylating H4. The complex is thought to also bind histone H3. The complex is then imported into the nucleus where the histones are deposited onto DNA with the aid of Hif1. Hat1 is unable to acetylate DNA-associated histones.
Reference protein: Histone acetyltransferase type B catalytic subunit, HAT1 (Q12341) of Saccharomyces cerevisiae (strain ATCC 204508 / S288c) (Baker's yeast)
Reaction: acetyl-CoA(4-) (CHEBI:57288) + L-lysinium residue (CHEBI:29969) => coenzyme A(4-) (CHEBI:57287) + hydron (CHEBI:15378) + N(6)-acetyl-L-lysine residue (CHEBI:61930)

Catalytic residues:
- Glu255 (Glu255 in PDB 1bob chain A, CATH 3.40.630.30): hydrogen bond acceptor, hydrogen bond donor, proton acceptor, proton donor
- Phe220 (Phe220 in PDB 1bob chain A, CATH 3.40.630.30), main-N: electrostatic stabiliser, hydrogen bond donor

Mechanism proposal 1 (rating 3 of 3): Glu255 deprotonates Lys12 of H4 and the neutral amine is the nucleophile for attack on the carbonyl of acetyl-CoA. The resulting tetrahedral intermediate collapses back and eliminates CoAS-, which is protonated by an as yet unknown acid. The process is then repeated with Lys5 of H4. After the acetylation of Lys12 of histone H4 the substrate reorientates in the active site and Lys5 of the histone is acetylated using the same residues.
Step 1. Glu255 deprotonates the Lys12 of the histone substrate, activating it.
Step 2. The activated lysine of the histone substrate initiates a nucleophilic addition on acetylCoA.
Step 3. The tetrahedral intermediate collapses to form the acetylated histone and activated CoA.
Step 4. CoA deprotonates Glu255.
Chemical components: bimolecular nucleophilic addition, intermediate terminated, inferred reaction step, overall product formed, native state of enzyme regenerated, unimolecular elimination by the conjugate base, intermediate collapse, intermediate formation, proton transfer
References: Site specificity of yeast histone acetyltransferase B complex in vivo (PMID:18373695); Hat1: the emerging cellular roles of a type B histone acetyltransferase (PMID:17694075); Structure of the histone acetyltransferase Hat1: a paradigm for the GCN5-related N-acetyltransferase superfamily. (PMID:9727486); Crystal structure and mechanism of histone acetylation of the yeast GCN5 transcriptional coactivator (PMID:10430873)
